Uncharacterized aminotransferase yfbQ (yfbQ, b2290, UniProt P0A959)

Organism: Escherichia coli K-12 MG1655
EC: 2.6.1.2
Location: Cytoplasm
General function: Involved in 1-aminocyclopropane-1-carboxylate synthase activity
Specific function: Specific function unknown

Pathways
Alanine, aspartate and glutamate metabolism (ec00250); Metabolic pathways (eco01100); Valine, leucine and isoleucine biosynthesis (ec00290)

Reactions
Pyruvic acid + L-Glutamic acid + L-Glutamate => Oxoglutaric acid + L-Alanine

Metabolites
a-Ketoisovaleric acid; alpha-Ketoglutarate; alpha-Ketoisovaleric acid; L-Alanine; L-Glutamate; L-Valine; Oxoglutaric acid; Pyruvic acid

Gene Ontology
Function: 1-aminocyclopropane-1-carboxylate synthase activity; binding; carbon-sulfur lyase activity; catalytic activity; cofactor binding; lyase activity; pyridoxal phosphate binding; transferase activity; transferase activity, transferring nitrogenous groups
Process: biosynthetic process; metabolic process

References
PMID 9278503, PMID 16738553, PMID 9205837